# Membrane-associated ring finger (C3HC4) 6 (Membrane-associated ring finger (C3HC4) 6, isoform CRA_a) (gene MARCH6, UniProt O60337, HMDBP09261)

Organism: Homo sapiens
Type: enzyme
EC: 2.3.2.27
Domains: zf-C3HC4 (PF00097)

## Associated metabolites
Adenosine monophosphate; Pyrophosphate; Adenosine triphosphate; Phosphate

## Gene Ontology
Component: ubiquitin ligase complex; protein complex
Function: cation binding; ubiquitin-protein ligase activity; acid-amino acid ligase activity; ligase activity, forming carbon-nitrogen bonds; ligase activity; ion binding; binding; catalytic activity; transition metal ion binding; zinc ion binding
Process: biopolymer metabolism; macromolecule metabolism; metabolism; physiological process; protein ubiquitination; ubiquitin cycle; protein modification; biopolymer modification

## References
PMID 12477932